A KEGG ortholog group

Pathways
* Calcium signaling pathway (map04020)

Diseases
* Nasopharyngeal cancer (H00054)

Functional classification
* KEGG Orthology (KO) > Brite Hierarchies > Protein families: metabolism > Protein kinases
* KEGG Orthology (KO) > Brite Hierarchies > Protein families: signaling and cellular processes > CD molecules
* Enzymes > 2. Transferases > 2.7  Transferring phosphorus-containing groups > 2.7.10  Protein-tyrosine kinases > 2.7.10.1  receptor protein-tyrosine kinase
* Protein kinases > Receptor tyrosine kinases (RTK) > MET family
* CD molecules > Proteins

This ortholog is macrophage-stimulating 1 receptor.
KEGG ortholog K05100
Symbol: MST1R, RON, CD136
EC: 2.7.10.1

Genes in model organisms
* Homo sapiens (human): MST1R
* Mus musculus (house mouse): Mst1r
* Rattus norvegicus (rat): Mst1r
* Danio rerio (zebrafish): mst1ra, mst1rb

References
* Ronsin C et al. A novel putative receptor protein tyrosine kinase of the met family. Oncogene 8:1195-202 (1993) PMID:8386824
* Wang MH et al. Oncogenic and invasive potentials of human macrophage-stimulating protein receptor, the RON receptor tyrosine kinase. Carcinogenesis 24:1291-300 (2003) doi:10.1093/carcin/bgg089
